ModelSEED model template for archaea, version 6. Each reaction is followed by the functional roles that bring it into a model.

H2O + 3-phosphoadenylylsulfate => Phosphate + APS (rxn00360; conditional)
  requires: 3'(2'),5'-bisphosphate nucleotidase (EC 3.1.3.7)
ADP + Sulfate => Phosphate + APS (rxn00380; conditional)
  requires: Sulfur carrier protein clustered with sulfate adenylyltransferase AND sulfate adenylyltransferase (ADP) (EC 2.7.7.5) AND Sulfur carrier protein adenylyltransferase clustered with sulfate adenylyltransferase
H2O + Homocysteine <=> NH3 + H+ + 2-Oxobutyrate + H2S (rxn00949; conditional)
  requires: homocysteine desulfhydrase (EC 4.4.1.2)
6 H+ + Sulfite + 6 Reducedferredoxin => 3 H2O + H2S + 6 Oxidizedferredoxin (rxn14057; conditional)
  requires: Ferredoxin--sulfite reductase, bacillial type (EC 1.8.7.1) OR Ferredoxin--sulfite reductase (EC 1.8.7.1) OR Ferredoxin--sulfite reductase, actinobacterial type (EC 1.8.7.1)
H2O + Sulfite + 2 Cytochrome c3+ <=> Sulfate + 3 H+ + 2 Cytochrome c2+ (rxn00378; conditional)
H2O + O2 + MTTL => H2O2 + Formaldehyde + H+ + H2S (rxn01350; conditional)
2 Cytochrome c3+ + H2S => H+ + S + 2 Cytochrome c2+ (rxn16341; conditional)
  requires: Flavocytochrome c:sulfide dehydrogenase
H2O + O2 + S => H+ + Sulfite (rxn00565; conditional)
H2O + O2 + Sulfite => H2O2 + Sulfate + H+ (rxn00383; conditional)
  requires: probable sufite oxidase (EC 1.8.3.1) AND Probable sulfite reductase AND sulfite oxidase (EC 1.8.3.1)
H2O + Trithionate <=> Sulfate + H+ + H2S2O3 (rxn01415; conditional)
HCN + H2S2O3 <=> H+ + Sulfite + Thiocyanate (rxn01416; conditional)
  requires: Thiosulfate sulfurtransferase GlpE (EC 2.8.1.1) OR Thiosulfate sulfurtransferase, rhodanese (EC 2.8.1.1)
3 NADPH + 3 H+ + Sulfite => 3 H2O + 3 NADP + H2S (rxn00623; conditional)
  requires: Sulfite reductase [NADPH] flavoprotein alpha-component (EC 1.8.1.2) AND Sulfite reductase [NADPH] hemoprotein beta-component (EC 1.8.1.2)
H2S + C15602 + H+ <=> Polysulfide + p-Hydroquinone (rxn40041; conditional)
  requires: Sulfide:quinone oxidoreductase SSO2261 AND Sulfide:quinone oxidoreductase, Type I AND Sulfide:quinone oxidoreductase, Type VI AND Sulfide:quinone oxidoreductase, Type II AND Sulfide:quinone oxidoreductase, Type IV AND Sulfide:quinone oxidoreductase, Type III
H2 + Polysulfide <=> H2S (rxn40203; conditional)
  requires: Sulfhydrogenase subunit beta (EC 1.12.98.4) AND Sulfhydrogenase subunit delta (EC 1.12.1.5) AND Sulfhydrogenase subunit alpha (EC 1.12.1.5) AND Sulfhydrogenase subunit gamma (EC 1.12.98.4)
DMSP <=> H+ + Acrylate + Methyl sulfide (rxn01876; conditional)
  requires: Dimethylsulfoniopropionate (DSMP) lyase DddL (EC 4.4.1.3) AND dimethylpropiothetin dethiomethylase (EC 4.4.1.3)
3-phosphoadenylylsulfate + trdrd => Adenosine 3-5-bisphosphate + H+ + Sulfite + trdox (rxn05239; conditional)
  requires: Thioredoxin OR Phosphoadenylyl-sulfate reductase [thioredoxin] (EC 1.8.4.8) OR Adenylyl-sulfate reductase [thioredoxin] (EC 1.8.4.10)
AMP + H+ + Sulfite + Oxidized glutathione <=> 2 GSH + APS (rxn03983; conditional)
  requires: adenylyl-sulfate reductase (glutathione) (EC 1.8.4.9)
H2O + APS <=> AMP + Sulfate + 2 H+ (rxn00381; conditional)
  requires: adenylylsulfatase (EC 3.6.2.1)
O2 + FMNH2 + methanesulfonate => H2O + FMN + Formaldehyde + H+ + Sulfite (rxn08468; conditional)
  requires: Alkanesulfonate monooxygenase (EC 1.14.14.5) OR FMNH2-dependent alkanesulfonate monooxygenase (EC 1.14.14.5)
2 H2S2O3 + Decylubiquinone <=> Tetrathionate + Decylubiquinol (rxn04961; conditional)
4 H2O + O2 + 4 S => 4 H+ + 2 Sulfite + 2 H2S (rxn05093; conditional)
  requires: sulfur oxygenase/reductase (EC 1.13.11.55) OR sulfur oxygenase reductase
H2S2O3 + DTE <=> H+ + Sulfite + H2S + Oxidized dithioerythritol (rxn11645; conditional)
APS + FADH2 => FAD + AMP + 2 H+ + Sulfite (rxn11934; conditional)
  requires: (Adenylylsulfate reductase alpha-subunit (EC 1.8.99.2) AND Adenylylsulfate reductase beta-subunit (EC 1.8.99.2)) OR adenylyl-sulfate reductase (EC 1.8.99.2)

These steps belong to the pathway Sulfur metabolism.